MNXR170735: reaction in the MetaNetX namespace

Reaction: 1-hexadecanoyl-sn-glycero-3-phosphocholine (MNXM1107742) + N,1,2-tri-(9Z-octadecenoyl)-sn-glycero-3-phosphoethanolamine (MNXM146741) + H(+) (MNXM1) = 1-hexadecanoyl-2-(9Z-octadecenoyl)-sn-glycero-3-phosphocholine (MNXM1108429) + 1,2-di-(9Z-octadecenoyl)-sn-glycero-3-phosphoethanolamine (MNXM737425)
Mass and charge balanced.
Compounds:
- 1-hexadecanoyl-sn-glycero-3-phosphocholine (MNXM1107742; chebi:72998), C24H50NO7P, charge 0, SMILES CCCCCCCCCCCCCCCC(=O)OC[C@@H](O)COP(=O)([O-])OCC[N+](C)(C)C
- N,1,2-tri-(9Z-octadecenoyl)-sn-glycero-3-phosphoethanolamine (MNXM146741; chebi:85291), C59H109NO9P, charge -1, SMILES CCCCCCCC/C=C\CCCCCCCC(=O)NCCOP(=O)([O-])OC[C@@H](COC(=O)CCCCCCC/C=C\CCCCCCCC)OC(=O)CCCCCCC/C=C\CCCCCCCC
- H(+) (MNXM1; mnx:PROTON), H, charge 1, SMILES [H+]
- 1-hexadecanoyl-2-(9Z-octadecenoyl)-sn-glycero-3-phosphocholine (MNXM1108429; chebi:73001), C42H82NO8P, charge 0, SMILES CCCCCCCC/C=C\CCCCCCCC(=O)O[C@H](COC(=O)CCCCCCCCCCCCCCC)COP(=O)([O-])OCC[N+](C)(C)C
- 1,2-di-(9Z-octadecenoyl)-sn-glycero-3-phosphoethanolamine (MNXM737425; chebi:74986), C41H78NO8P, charge 0, SMILES CCCCCCCC/C=C\CCCCCCCC(=O)OC[C@H](COP(=O)([O-])OCC[NH3+])OC(=O)CCCCCCC/C=C\CCCCCCCC

The same reaction in each source database:
- Rhea 56504: 1-hexadecanoyl-2-(9Z-octadecenoyl)-sn-glycero-3-phosphocholine + 1,2-di-(9Z-octadecenoyl)-sn-glycero-3-phosphoethanolamine = N,1,2-tri-(9Z-octadecenoyl)-sn-glycero-3-phosphoethanolamine + 1-hexadecanoyl-sn-glycero-3-phosphocholine + H(+)
